Category: Glypicans
Organism: Homo sapiens
Source: HGNC, mainclass

Members (6):
GPC1, GPC2, GPC3, GPC4, GPC5, GPC6